Text mining of the figure suggests these Homo sapiens genes: VDAC1, SLC27A1, FABP3, ACY1, CPT1B, CPT2, SIRT3, GAL, ADCY5, AKAP12, AKAP13, PLCD3, LETM1, AKAP1, CASQ2, PLN, RYR2, CALR

Paper: PMC8745344
Pathway figure: Multi-Omics Approach Profiling Metabolic Remodeling in Early Systolic Dysfunction and in Overt Systolic Heart Failure
